beta-D-Fructose 6-phosphate
KEGG compound C05345
Also called: beta-D-Fructofuranose 6-phosphate

[Properties]
Formula: C6H13O9P
Exact mass: 260.0297
Mol weight: 260.14

[Reactions]
ATP + D-Fructose <=> ADP + beta-D-Fructose 6-phosphate (R00867, EC 2.7.1.1, 2.7.1.4)
D-Mannose 6-phosphate <=> beta-D-Fructose 6-phosphate (R01819, EC 5.3.1.8)
Sedoheptulose 7-phosphate + D-Glyceraldehyde 3-phosphate <=> D-Erythrose 4-phosphate + beta-D-Fructose 6-phosphate (R01827, EC 2.2.1.2)
beta-D-Fructose 6-phosphate + D-Glyceraldehyde 3-phosphate <=> D-Erythrose 4-phosphate + D-Xylulose 5-phosphate (R01830, EC 2.2.1.1)
Diphosphate + beta-D-Fructose 6-phosphate <=> Orthophosphate + beta-D-Fructose 1,6-bisphosphate (R02073, EC 2.7.1.90)
D-Mannitol 1-phosphate + NAD+ <=> beta-D-Fructose 6-phosphate + NADH + H+ (R02703, EC 1.1.1.17)
beta-D-Fructose 2,6-bisphosphate + H2O <=> beta-D-Fructose 6-phosphate + Orthophosphate (R02731, EC 3.1.3.46)
ATP + beta-D-Fructose 6-phosphate <=> ADP + beta-D-Fructose 2,6-bisphosphate (R02732, EC 2.7.1.105)
alpha-D-Glucose 6-phosphate <=> beta-D-Fructose 6-phosphate (R02740, EC 5.3.1.9)
beta-D-Glucose 6-phosphate <=> beta-D-Fructose 6-phosphate (R03321, EC 5.3.1.9)
ATP + beta-D-Fructose <=> ADP + beta-D-Fructose 6-phosphate (R03920, EC 2.7.1.1, 2.7.1.4)
ATP + beta-D-Fructose 6-phosphate <=> ADP + beta-D-Fructose 1,6-bisphosphate (R04779, EC 2.7.1.11)
beta-D-Fructose 1,6-bisphosphate + H2O <=> beta-D-Fructose 6-phosphate + Orthophosphate (R04780, EC 3.1.3.11)
Sorbitol 6-phosphate + NAD+ <=> beta-D-Fructose 6-phosphate + NADH + H+ (R05607, EC 1.1.1.140)
beta-D-Fructose 6-phosphate + ADP <=> beta-D-Fructose 1,6-bisphosphate + AMP (R09084, EC 2.7.1.146)
D-arabino-Hex-3-ulose 6-phosphate <=> beta-D-Fructose 6-phosphate (R09780, EC 5.3.1.27)
Sucrose 6'-phosphate + Orthophosphate <=> D-Glucose 1-phosphate + beta-D-Fructose 6-phosphate (R10987, EC 2.4.1.329)
6-Deoxy-6-sulfo-D-fructose + D-Glyceraldehyde 3-phosphate <=> (2S)-3-Sulfolactaldehyde + beta-D-Fructose 6-phosphate (R12731, EC 2.2.1.14)

[Cross-references]
PubChem: 7723
ChEBI: 16084
KNApSAcK: C00019548
PDB-CCD: F6P[PDBj]
J-GLOBAL: J879.002G
